Biosynthesis of microperfuranone in Aspergillus nidulans FGSC A4

Organism: Aspergillus nidulans FGSC A4 (NCBI taxon 227321)
Biosynthetic class: NRPS, Type I
Locus: BN001306.1, positions 790405-797948
Annotation: completeness unknown, quality questionable.

Compounds
microperfuranone: C17H14O3, 266.0943 Da; SMILES OC1OC(=O)C(=C1CC1=CC=CC=C1)C1=CC=CC=C1; database ids npatlas:NPA016720

Genes, in cluster order
ANIA_03396 (CBF82791.1; 938 aa, - strand): NRPS-like enzyme, putative (JCVI). predicted role: biosynthetic; domain order AMP-binding - PP-binding - Thioesterase
ANIA_03395 (CBF82793.1; 338 aa, - strand): conserved hypothetical protein
ANIA_03394 (CBF82795.1; 543 aa, + strand): cytochrome P450, putative (Eurofung). predicted role: biosynthetic, additional; domains p450

Assembly line
Module Unk01 on ANIA_03396 (NRPS type1): adenylation selecting phenylpyruvic acid [Structure-based inference; Heterologous expression; Mass spectrometry]

References: PMID 22627757, PMID 32526136